HIGD2B (Homo sapiens): relations recorded in Comparative Toxicogenomics Database

HIGD2B is affected by S-(1,2-dichlorovinyl)-L-cysteine [PMID 35811015]; benzo[e]pyrene [PMID 30157460]; lipopolysaccharide [PMID 35811015]; methapyrilene [PMID 30157460].